EC 1.11.2.4: fatty-acid peroxygenase

Other names: CYP152A1; fatty acid hydroxylase; P450 peroxygenase; P450SPalpha
Class: Oxidoreductases (EC 1.-.-.-) > Acting on a peroxide as acceptor (EC 1.11.-.-) > With H2O2 as acceptor, one oxygen atom of which is incorporated into the product (EC 1.11.2.-)
Reaction catalysed:
- a 1,2-saturated fatty acid + H2O2 = a 2-hydroxy fatty acid + H2O
- a 2,3-saturated fatty acid + H2O2 = a 3-hydroxy fatty acid + H2O
Rhea reactions: tetradecanoate + H2O2 = (3R)-hydroxytetradecanoate + H2O (RHEA:46024); tetradecanoate + H2O2 = (2R)-hydroxytetradecanoate + H2O (RHEA:46028); tetradecanoate + H2O2 = (2S)-hydroxytetradecanoate + H2O (RHEA:46032); a 1,2-saturated fatty acid + H2O2 = a 2-hydroxy fatty acid + H2O (RHEA:48360); a 2,3-saturated fatty acid + H2O2 = a 3-hydroxy fatty acid + H2O (RHEA:48384)
Comments:
- A cytosolic heme-thiolate protein with sequence homology to P450 monooxygenases.
- Unlike the latter, it needs neither NAD(P)H, dioxygen nor specific reductases for function.
- Enzymes of this type are produced by bacteria (e.g. Sphingomonas paucimobilis, Bacillus subtilis).
- Catalytic turnover rates are high compared with those of monooxygenation reactions as well as peroxide shunt reactions catalyzed by the common P450s.
- A model substrate is myristate, but other saturated and unsaturated fatty acids are also hydroxylated.
- Oxidizes the peroxidase substrate 3,3,5,5-tetramethylbenzidine (TMB) and peroxygenates aromatic substrates in a fatty-acid-dependent reaction.
Cofactors recorded on its proteins: heme b (1), heme (1)

Swiss-Prot proteins (2 in 2 organisms):
- Bacillus methanolicus (strain MGA3 / ATCC 53907): cypC (I3DZK9)
- Bacillus subtilis (strain 168): cypC (O31440)
